# TMEM65
Organism: Homo sapiens
Identifier: Q6PI78
Protein name: Transmembrane protein 65

Regulation collected from pathway and interaction resources:
1. FOXP3 (Forkhead box protein P3) regulates transcription of TMEM65 [HTRIdb; PMID 20554955]
2. SRA1 acts on TMEM65 [LncRNADisease; PMID 20219889]

Intercellular roles and location: intracellular, plasma membrane, transmembrane